Organism: Homo sapiens
Source: CORUM
Cell line: COS cells
Purification: anti tag coimmunoprecipitation
Reference: PMID 10205054

Subunits (3):
- EP300 (EP300 lysine acetyltransferase): Histone acetyltransferase p300
- SMAD1 (SMAD family member 1): Mothers against decapentaplegic homolog 1
- STAT3 (signal transducer and activator of transcription 3): Signal transducer and activator of transcription 3

Complex: p300-SMAD1-STAT3 complex
P300 acts as an adaptor linking SMAD1 and STAT3.
Functions: enzyme-linked receptor protein signaling pathway; positive regulation of DNA-templated transcription; astrocyte differentiation
